L-phenylalanine degradation in Burkholderia ambifaria (strain MC40-6)

Class: Amino-acid degradation

Sub-pathway: acetoacetate and fumarate from L-phenylalanine
Step 4 of 6: Homogentisate 1,2-dioxygenase, gene hmgA (BamMC406_0718), UniProt B1YTZ1, EC 1.13.11.5
  homogentisate + O2 = 4-maleylacetoacetate + H(+) [RHEA:15449]
  Cofactors: Fe cation
  Function: Involved in the catabolism of homogentisate (2,5-dihydroxyphenylacetate or 2,5-OH-PhAc), a central intermediate in the degradation of phenylalanine and tyrosine. Catalyzes the oxidative ring cleavage of the aromatic ring of homogentisate to yield maleylacetoacetate.
  Evidence for the pathway: by sequence model
